Pathway: glycerol degradation via glycerol kinase pathway
Organism: Saccharolobus islandicus (strain L.S.2.15 / Lassen #1) (Sulfolobus islandicus)

Class: Polyol metabolism

Sub-pathway: sn-glycerol 3-phosphate from glycerol
Step 1 of 1: Glycerol kinase, gene glpK (LS215_1141), UniProt C3MP45, EC 2.7.1.30
  glycerol + ATP = sn-glycerol 3-phosphate + ADP + H(+) [RHEA:21644]
  Function: Key enzyme in the regulation of glycerol uptake and metabolism. Catalyzes the phosphorylation of glycerol to yield sn-glycerol 3-phosphate.
  Evidence for the pathway: by sequence model
